granzyme H (cathepsin G-like 2)
KEGG ortholog K09616
Symbol: GZMH, CTSGL2
EC: 3.4.21.-

Functional classification:
- KEGG Orthology (KO) > Brite Hierarchies > Protein families: metabolism > Peptidases and inhibitors
- Peptidases and inhibitors > Serine peptidases > Family S1: chymotrypsin family

Genes in model organisms:
- Homo sapiens (human): GZMH

References:
- Wang L et al. Structural insights into the substrate specificity of human granzyme H: the functional roles of a novel RKR motif. J Immunol 188:765-73 (2012) doi:10.4049/jimmunol.1101381
